Selenocysteinyl-tRNA(Sec) biosynthesis in Listeria welshimeri serovar 6b (strain ATCC 35897 / DSM 20650 / CCUG 15529 / CIP 8149 / NCTC 11857 / SLCC 5334 / V8)

Class: Aminoacyl-tRNA biosynthesis

Sub-pathway: L-seryl-tRNA(Sec) from L-serine and tRNA(Sec)
Step 1 of 1: Serine--tRNA ligase, gene serS (lwe2695), UniProt A0AM81, EC 6.1.1.11
  tRNA(Ser) + L-serine + ATP = L-seryl-tRNA(Ser) + AMP + diphosphate + H(+) [RHEA:12292]
  tRNA(Sec) + L-serine + ATP = L-seryl-tRNA(Sec) + AMP + diphosphate + H(+) [RHEA:42580]
  Location: Cytoplasm
  Function: Catalyzes the attachment of serine to tRNA(Ser). Is also able to aminoacylate tRNA(Sec) with serine, to form the misacylated tRNA L-seryl-tRNA(Sec), which will be further converted into selenocysteinyl-tRNA(Sec).
  Evidence for the pathway: by sequence model
